HDGF
Organism: Homo sapiens
Identifier: P51858
Protein name: Hepatoma-derived growth factor

Regulation collected from pathway and interaction resources:
- AR (Androgen receptor) regulates transcription of HDGF [HTRIdb; PMID 20610535]
- ESR1 (Estrogen receptor) regulates transcription of HDGF [HTRIdb; PMID 18414489]
- hsa-miR-1254 targets the mRNA of HDGF [miRTarBase; PMID 33718512]
- hsa-miR-129 targets the mRNA of HDGF [miRTarBase; PMID 35578240]
- hsa-miR-139 targets the mRNA of HDGF [miRTarBase; PMID 32194674]
- hsa-miR-141-3p targets the mRNA of HDGF [miRTarBase; PMID 24276755]
- hsa-miR-214 targets the mRNA of HDGF [miRTarBase, ncRDeathDB; PMID 22613005]
- hsa-miR-214* targets the mRNA of HDGF [ncRDeathDB; PMID 22613005]
- hsa-miR-497 targets the mRNA of HDGF [miRTarBase; PMID 23673296]
- hsa-miR-610 targets the mRNA of HDGF [miRTarBase; PMID 26885452]
- hsa-miR-654-3p targets the mRNA of HDGF [miRTarBase; PMID 34233322]

Intercellular roles and location: extracellular, intracellular, ligand, secreted